Reaction: NADH + ubiquinone-6 + H(+) = ubiquinol-6 + NAD(+)
Mass and charge balanced.
Compounds:
- NADH (MNXM10; chebi:57945), C21H27N7O14P2, charge -2, SMILES NC(=O)C1=CN([C@@H]2O[C@H](COP(=O)([O-])OP(=O)([O-])OC[C@H]3O[C@@H](N4C=NC5=C4N=CN=C5N)[C@H](O)[C@@H]3O)[C@@H](O)[C@H]2O)C=CC1
- ubiquinone-6 (MNXM1371361; chebi:52971), C39H58O4, charge 0, SMILES COC1=C(OC)C(=O)C(C/C=C(\C)CC/C=C(\C)CC/C=C(\C)CC/C=C(\C)CC/C=C(\C)CCC=C(C)C)=C(C)C1=O
- H(+) (MNXM1; mnx:PROTON), H, charge 1, SMILES [H+]
- ubiquinol-6 (MNXM5319; chebi:52970), C39H60O4, charge 0, SMILES COC1=C(O)C(C)=C(C/C=C(\C)CC/C=C(\C)CC/C=C(\C)CC/C=C(\C)CC/C=C(\C)CCC=C(C)C)C(O)=C1OC
- NAD(+) (MNXM8; chebi:57540), C21H26N7O14P2, charge -1, SMILES NC(=O)C1=CC=C[N+]([C@@H]2O[C@H](COP(=O)([O-])OP(=O)([O-])OC[C@H]3O[C@@H](N4C=NC5=C4N=CN=C5N)[C@H](O)[C@@H]3O)[C@@H](O)[C@H]2O)=C1

The same reaction in each source database:
- BiGG: Nicotinamide adenine dinucleotide + Ubiquinol 6 C39H60O4 = H+ + Nicotinamide adenine dinucleotide - reduced + Ubiquinone 6 C39H58O4
- MetaCyc: ubiquinone-6 + NADH + H+ => ubiquinol-6 + NAD+
- ModelSEED: NADH + H+ + Ubiquinone-6 = NAD + Ubiquinol-6

Names: NADH dehydrogenase mitochondrial; Complex I dehydrogenase; DT-diaphorase; NAD(P)H dehydrogenase; NAD(P)H dehydrogenase (quinone); NAD(P)H menadione reductase; NAD(P)H-quinone dehydrogenase; NAD(P)H-quinone oxidoreductase; NAD(P)H2 dehydrogenase (quinone); NAD(P)H: (quinone-acceptor)oxidoreductase; NAD(P)H: menadione oxidoreductase; NAD(P)H:(quinone-acceptor) oxidoreductase; NAD(P)H:quinone oxidoreductase; NADH dehydrogenase; NADH dehydrogenase (ubiquinone); NADH-DEHYDROG-A-RXN.m.chlamyexp.UBIQUINOL-30_UBIQUINONE-6; NADH-menadione reductase; NQO1; QR1; Type I dehydrogenase; Ubiquinone reductase; dehydrogenase, reduced nicotinamide adenine dinucleotide (phosphate, quinone); diaphorase; flavoprotein NAD(P)H-quinone reductase; menadione oxidoreductase; menadione reductase; naphthoquinone reductase; p-benzoquinone reductase; phylloquinone reductase; quinone reductase; reduced NAD(P)H dehydrogenase; reduced nicotinamide-adenine dinucleotide (phosphate) dehydrogenase; viologen accepting pyridine nucleotide oxidoreductase; vitamin K reductase; vitamin-K reductase; NQOR-RXN.c.metaexp.NAD_NADH_UBIQUINOL-30_UBIQUINONE-6; NADH:ubiquinone reductase (non-electrogenic)
EC numbers: 1.6.5.2 (NAD(P)H dehydrogenase (quinone)); 1.6.5.3 (Transferred entry: 7.1.1.2); 1.6.5.9 (NADH:ubiquinone reductase (non-electrogenic)); 1.6.99.3 (Deleted entry)
Source identifiers: BiGG NADH2_u6m, MetaCyc RXN0-5330-YEAST, ModelSEED rxn09523, ModelSEED rxn36851
MetaNetX MNXR145759
